Pathway figure: STAT3 in the pathogenesis of nasopharyngeal carcinoma and its significance in anticancer therapy
Paper: Role of STAT3 in the pathogenesis of nasopharyngeal carcinoma and its significance in anticancer therapy. Yishimei Si, et al. Front Oncol. 2022;12:1021179. PMC9615247, F1
Automatic matches of the figure's words to Homo sapiens gene names (unchecked): TGFA, EGF, HGF, STAT3, ACE, IL9, TNF, CCL5, SOCS1, CCL1, IL23R, MMP2, CXCL10, MCL1, ZEB1, AHR, IRF4
Automatic matches of the figure's words to Mus musculus gene names (unchecked): Tgfa, Egf, Hgf, Stat3, Ace, Il9, Tnf, Ccl5, Socs1, Ccl1, Myc, Mmp2, Cxcl10, Il6ra, Mcl1, Zeb1, Ahr, Irf4

Caption: STAT3 signaling pathway.
